Caption: Hypothetical pathway encoded in the gene cluster of diazepinomicin, as proposed by McAlpine et al. []. 2) Degradation of tryptophan via the kynurenine pathway.
Paper: Unusual N-Prenylation in Diazepinomicin Biosynthesis: The Farnesylation of a Benzodiazepine Substrate Is Catalyzed by a New Member of the ABBA Prenyltransferase Superfamily. Tobias Bonitz, et al. PLoS One. 2013;8(12):e85707. PMC3871700, F1
Pathway figure: Unusual N-Prenylation in Diazepinomicin Biosynthesis: The Farnesylation of a Benzodiazepine Substrate Is Catalyzed by a New Member of the ABBA Prenyltransferase Superfamily
